# E3 SUMO-protein ligase PIAS3
KEGG ortholog K16064
Symbol: PIAS3
EC: 2.3.2.-

## Pathways
- Ubiquitin mediated proteolysis (map04120)
- JAK-STAT signaling pathway (map04630)

## Functional classification
- KEGG Orthology (KO) > Brite Hierarchies > Protein families: genetic information processing > Ubiquitin system
- Ubiquitin system > Ubiquitin ligases (E3) > UBL E3 ligases

## Genes in model organisms
- Homo sapiens (human): 101060431, PIAS3
- Mus musculus (house mouse): Pias3
- Rattus norvegicus (rat): Pias3

## Cross-references
- GO: 0019789

## References
- Rytinki MM et al. PIAS proteins: pleiotropic interactors associated with SUMO. Cell Mol Life Sci 66:3029-41 (2009) doi:10.1007/s00018-009-0061-z
- Chung CD et al. Specific inhibition of Stat3 signal transduction by PIAS3. Science 278:1803-5 (1997) PMID:9388184
